MYO1F promotes CGAS localization to the plasma membrane (Human)
GO-CAM causal activity model. Organism: Homo sapiens.
Gene products: CGAS, IRF3, KAT2A, MYO1F, STING1, SYK, TBK1

Activities:
1. signaling adaptor activity, enabled by STING1 [PMID 25636800]
   input: IRF3 [PMID 25636800]; TBK1 [PMID 25636800]
   occurs in: endoplasmic reticulum-Golgi intermediate compartment membrane [PMID 32690950]
   part of: cGAS/STING signaling pathway [PMID 25636800]
   small-molecule activator (+): 2'-3'-cGAMP(2-)
2. protein tyrosine kinase activity, enabled by SYK [PMID 39694035]
   input: MYO1F [PMID 39694035]
   part of: positive regulation of cGAS/STING signaling pathway (part of antiviral innate immune response) [PMID 39694035]
   directly positively regulates (+) step 3 (MYO1F protein-macromolecule adaptor activity) [PMID 39694035]
3. protein-macromolecule adaptor activity, enabled by MYO1F [PMID 39694035]
   input: KAT2A [PMID 39694035]; CGAS [PMID 39694035]
   occurs in: cytoplasmic side of plasma membrane [PMID 39694035]
   part of: protein localization to plasma membrane (part of positive regulation of cGAS/STING signaling pathway (part of antiviral innate immune response)) [PMID 39694035]
   directly positively regulates (+) step 4 (KAT2A protein-lysine-acetyltransferase activity) [PMID 39694035]
4. protein-lysine-acetyltransferase activity, enabled by KAT2A [PMID 39694035]
   input: CGAS [PMID 39694035]
   occurs in: cytoplasmic side of plasma membrane [PMID 39694035]
   part of: protein localization to plasma membrane (part of positive regulation of cGAS/STING signaling pathway (part of antiviral innate immune response)) [PMID 39694035]
   directly positively regulates (+) step 5 (CGAS double-stranded DNA binding) [PMID 39694035]
5. double-stranded DNA binding, enabled by CGAS [PMID 32911482, PMID 32912999]
   occurs in: cytoplasmic side of plasma membrane [PMID 39694035]
   part of: cGAS/STING signaling pathway [PMID 32911482, PMID 32912999]
   directly positively regulates (+) step 6 (CGAS molecular condensate scaffold activity) [PMID 32911482, PMID 32912999]
6. molecular condensate scaffold activity, enabled by CGAS [PMID 32911482, PMID 32912999]
   occurs in: cytosol [PMID 31544964]
   part of: cGAS/STING signaling pathway [PMID 32911482, PMID 32912999]
   directly positively regulates (+) step 7 (CGAS 2',3'-cyclic GMP-AMP synthase activity) [PMID 30842659, PMID 30842662]
7. 2',3'-cyclic GMP-AMP synthase activity, enabled by CGAS [PMID 32911482, PMID 32912999]
   occurs in: cytosol [PMID 31544964]
   output: 2'-3'-cGAMP(2-) [PMID 32911482]
   part of: cGAS/STING signaling pathway [PMID 32911482, PMID 32912999]